EC 3.2.1.7: inulinase (BRENDA) (part 3 of 4)
Reaction: Endohydrolysis of (2->1)-beta-D-fructosidic linkages in inulin

Protein in Aspergillus arachidicola: A0A2G7G4Y0 [Jiang 2019]
Substrates and products in Aspergillus arachidicola: inulin + H2O -> inulotriose + inulotetraose (the purified recombinant enzyme efficiently produces inulooligosaccharides from inulin, with inulotriose and inulotetraose as major products. When 10, 30, 50, and 100 g/l of inulin is used as substrate, the final conversion ratio of total inulooligosaccharides reaches 88.4%, 83.5%, 80.2%, and 60.1%, respectively. Carbohydrate compositions of reaction products from various concentrations of inulin substrate, overview) [Jiang 2019]
Metals and ions in Aspergillus arachidicola: Ca2+ (stimulates over 20% at 1 mM) [Jiang 2019]; Fe3+ (stimulates over 20% at 1 mM) [Jiang 2019]
Inhibitors (-) in Aspergillus arachidicola: Ag+ (inhibits 71.7% at 1 mM) [Jiang 2019]; Cu2+ (inhibits 65.9% at 1 mM) [Jiang 2019]
KM in Aspergillus arachidicola: Michaelis-Menten kinetics, Km for inulin is 4.62 mg/ml, Vmax is 0.0232 mmol/min/mg, recombinant enzyme [Jiang 2019]
Localisation in Aspergillus arachidicola: extracellular (the enzyme contains a predicted signal peptide, the enzyme is secreted) [Jiang 2019]
Subunits in Aspergillus arachidicola: x * 55000, recombinant His6-tagged enzyme, SDS-PAGE [Jiang 2019]
pH optimum in Aspergillus arachidicola: 5.5 [Jiang 2019]
pH range in Aspergillus arachidicola: 4.5-7 (over 50% of maximal activity within this range, profile overview) [Jiang 2019]
Temperature optimum in Aspergillus arachidicola: 60 °C [Jiang 2019]
Temperature range in Aspergillus arachidicola: 40-70 °C (over 50% of maximal activity within this range, profile overview) [Jiang 2019]
pH stability in Aspergillus arachidicola: 4.5 (purified recombinant enzyme, 4°C, 2 h, 50% activity remaining) [Jiang 2019]; 5 (purified recombinant enzyme, 4°C, 2 h, completely stable at) [Jiang 2019]; 8 (purified recombinant enzyme, 4°C, 2 h, 50% activity remaining) [Jiang 2019]
Thermal stability in Aspergillus arachidicola: 40 °C (purified recombinant His-tagged enzyme, 2 h, completely stable up to) [Jiang 2019]; 50 °C (purified recombinant enzyme, 4°C, 2 h, 85% activity remaining) [Jiang 2019]; 60 °C (purified recombinant enzyme, 4°C, 2 h, 45% activity remaining) [Jiang 2019]; 70 °C (purified recombinant enzyme, 4°C, 2 h, inactivation) [Jiang 2019]
Cloning in Aspergillus arachidicola: phylogenetic analysis, recombinant expression of His6-tagged enzyme in Escherichia coli strain BL21(DE3) [Jiang 2019]
Purification in Aspergillus arachidicola: recombinant His6-tagged enzyme from Escherichia coli strain BL21(DE3) by nickel affinity chromatography and dialysis [Jiang 2019]
Names used in Aspergillus arachidicola: AARAC_000847 (locus name) [Jiang 2019]; endoinulinase [Jiang 2019]

Protein in Fusarium oxysporum: A0A1B2CX88 [Yang 2016, Chikkerur 2018]
Natural substrates and products in Fusarium oxysporum: inulin + H2O -> inulotriose + inulotetraose + inulopentaose [Yang 2016]; endo-inulinase hydrolyzes inulin to short chain fructooligosaccharides (FOS) [Chikkerur 2018]
Substrates and products in Fusarium oxysporum: kestopentaose + H2O -> ? [Chikkerur 2018]
Metals and ions in Fusarium oxysporum: Mg2+ (activates) [Yang 2016]
Specific activity in Fusarium oxysporum: the activity of recombinant truncated enzyme TrINU reaches 148 U/ml which is significantly higher than that of recombinant full-length enzyme INU with 115 U/ml, pH 5.0, 55°C [Yang 2016]
Function in Fusarium oxysporum: physiological function (Inulinases are a group of enzymes that catalyze the hydrolysis of the (2-1)-beta-D-fructosidic linkages in inulin. Inulinases can be further classified into the following two types of enzymes: exo-inulinases (EC 3.2.1.80) and endo-inulinases (EC 3.2.1.7). Endo-inulinases hydrolyze the internal linkages in inulin, yielding an oligofructose mixture with inulotriose, inulotetraose, and inulopentaose as the main components) [Yang 2016]; evolution (the enzyme belongs to the glycoside hydrolase family 32, GH32) [Chikkerur 2018]; in silico evaluation and identification of fungi capable of producing endo-inulinase enzyme, overview. The enzyme endo-inulinase hydrolyzes inulin to short chain fructooligosaccharides (FOS). Molecular docking, and molecular dynamic simulation analyses, structure homology modeling. Docking with kestopentaose substrate [Chikkerur 2018]
Variants in Fusarium oxysporum: genetic modification and optimization of endo-inulinase for the enzymatic production of oligofructose from inulin, method optimization, overview. The activity of recombinant truncated enzyme TrINU reaches 148 U/ml which is significantly higher than that of recombinant full-length enzyme INU with 115 U/ml. Improvement of the stability of TrINU via mutation of protease cleavage sites. The optimal reaction conditions for Fusarium oxysporum endo-inulinase are: NaAc-HAc buffer, pH 5.0, 2 mM Mg2+, 8% substrate, and an incubation temperature of 55°C [Yang 2016]
Subunits in Fusarium oxysporum: analysis of domains within the full-length endo-inulinase and its truncated derivatives, overview [Yang 2016]; three-dimensional enzyme structure modeling [Chikkerur 2018]
pH optimum in Fusarium oxysporum: 5 [Yang 2016]
Temperature optimum in Fusarium oxysporum: 55 °C [Yang 2016]
Cloning in Fusarium oxysporum: gene inu1, DNA and amino acid sequence determination and analysis, domain structure, phylogenetic analysis, recombinant expression of full-length and truncated enzymes in Pichia pastoris [Yang 2016]
Application in Fusarium oxysporum: synthesis (enzymatic hydrolyzation of inulin by endo-inulinase to produce oligofructoses, a type of food additive and health product, a promising green and environmentally friendly technique) [Yang 2016]; food industry (the enzyme endo-inulinase hydrolyzes inulin to short chain fructooligosaccharides (FOS) that are potential prebiotics with many health promoting benefits. Production of FOS by endo-inulinase is a single step process that yields high quality FOS and excludes any further purification steps) [Chikkerur 2018]; nutrition (the enzyme endo-inulinase hydrolyzes inulin to short chain fructooligosaccharides (FOS) that are potential prebiotics with many health promoting benefits. Production of FOS by endo-inulinase is a single step process that yields high quality FOS and excludes any further purification steps) [Chikkerur 2018]
Names used in Fusarium oxysporum: endo-inulinase [Yang 2016, Chikkerur 2018]; inu1 [Yang 2016, Chikkerur 2018]

Protein in Bacillus smithii: studied in [Gao 2008]
Substrates and products in Bacillus smithii: inulin + H2O -> ? (broad substrate specificity, but greater affinity for inulin substrate) [Gao 2008]; raffinose + H2O -> D-fructose + ? [Gao 2008]; sucrose + H2O -> alpha-D-glucopyranose + beta-D-fructofuranose [Gao 2008]
KM in Bacillus smithii: 4.17 mM for inulin [Gao 2008]; 5.75 mM for raffinose [Gao 2008]; 32.7 mM for sucrose [Gao 2008]
kcat in Bacillus smithii: 0.1377 s-1 for sucrose [Gao 2008]; 0.5 s-1 for raffinose [Gao 2008]; 3.33 s-1 for inulin (calculatedas fructose units released from inulin) [Gao 2008]
Specific activity in Bacillus smithii: 35.22 µmol/min/mg (crude extract) [Gao 2008]; 1105 µmol/min/mg (31.4fold purified enzyme) [Gao 2008]
pH optimum in Bacillus smithii: 4.5 [Gao 2008]
pH range in Bacillus smithii: 4-8 [Gao 2008]
Temperature optimum in Bacillus smithii: 70 °C [Gao 2008]
Thermal stability in Bacillus smithii: 70 °C (half life of the endoinulinase is 9 h and 2.5 h at 70°C and 80°C, respectively) [Gao 2008]
Purification in Bacillus smithii: from the extracellular extract, by gel filtration, 31.4fold purified [Gao 2008]
Application in Bacillus smithii: industry (Bacillus smithii T7 is a new thermophilic bacterium that can highly produce endoinulinase. The higher temperature optimum and greater thermostability of Bacillus smithii T7 are the desirable features for industrial production of inulinase that shall be a potential heat-resistant enzyme candidate for commercial use and enzyme functional research) [Gao 2008]
Names used in Bacillus smithii: endoinulinase [Gao 2008]

Protein in Xanthomonas oryzae: No.5 [Cho 2002]
Natural substrates and products in Xanthomonas oryzae: inulin + H2O -> inulooligosaccharides [Cho 2002]
Inhibitors (-) in Xanthomonas oryzae: inulin (concentrations above 125 g/l) [Cho 2002]
KM in Xanthomonas oryzae: inulin, 16.7 g/l, pH 7.5, at 50ºC [Cho 2002]
Specific activity in Xanthomonas oryzae: 1407 µmol/min/mg (pH 6.0, at 45ºC) [Cho 2002]
Localisation in Xanthomonas oryzae: extracellular [Cho 2002]
Source tissue in Xanthomonas oryzae: culture medium [Cho 2002]
Post-translational modification in Xanthomonas oryzae: no modification [Cho 2002]
Molecular weight in Xanthomonas oryzae: 139000 Da (SDS-PAGE) [Cho 2002]
pH optimum in Xanthomonas oryzae: 7.5 (at 45ºC) [Cho 2002]
Temperature optimum in Xanthomonas oryzae: 50 °C (pH 6.0) [Cho 2002]
pH stability in Xanthomonas oryzae: 6-9 (at 20ºC) [Cho 2002]
Thermal stability in Xanthomonas oryzae: 45 °C (pH 6.0, up to 45ºC) [Cho 2002]
Purification in Xanthomonas oryzae: by ammonium sulfate precipitation, DEAE-Sephacel column and phenyl-Sepharose column, 28.7fold [Cho 2002]
Application in Xanthomonas oryzae: nutrition (production of oligosaccharides, which are soluble dietary fibers and/or a functional sweeteners) [Cho 2002]
Names used in Xanthomonas oryzae: endoinulinase [Cho 2002]; fructofuranosyl hydrolase [Cho 2002]

Protein in Penicillium subrubescens: A0A1Q5U5W8, A0A1Q5U5Y0, A0A1Q5UKG2 [Chikkerur 2018]
Natural substrates and products in Penicillium subrubescens: endo-inulinase hydrolyzes inulin to short chain fructooligosaccharides (FOS) [Chikkerur 2018]
Function in Penicillium subrubescens: evolution (the enzyme belongs to the glycoside hydrolase family 32, GH32) [Chikkerur 2018]; in silico evaluation and identification of fungi capable of producing endo-inulinase enzyme, overview. The enzyme endo-inulinase hydrolyzes inulin to short chain fructooligosaccharides (FOS). Molecular docking, and molecular dynamic simulation analyses, structure homology modeling [Chikkerur 2018]
Localisation in Penicillium subrubescens: extracellular [Chikkerur 2018]
Subunits in Penicillium subrubescens: three-dimensional enzyme structure modeling [Chikkerur 2018]
Application in Penicillium subrubescens: food industry (the enzyme endo-inulinase hydrolyzes inulin to short chain fructooligosaccharides (FOS) that are potential prebiotics with many health promoting benefits. Production of FOS by endo-inulinase is a single step process that yields high quality FOS and excludes any further purification steps) [Chikkerur 2018]; nutrition (the enzyme endo-inulinase hydrolyzes inulin to short chain fructooligosaccharides (FOS) that are potential prebiotics with many health promoting benefits. Production of FOS by endo-inulinase is a single step process that yields high quality FOS and excludes any further purification steps) [Chikkerur 2018]
Names used in Penicillium subrubescens: endo-inulinase [Chikkerur 2018]; extracellular endo-inulinase [Chikkerur 2018]; Inu2 [Chikkerur 2018]; InuA [Chikkerur 2018]; inuB [Chikkerur 2018]; PENSUB_1400 [Chikkerur 2018]; PENSUB_5768 [Chikkerur 2018]; PENSUB_5772 [Chikkerur 2018]

Protein in Pseudogymnoascus pannorum: AHU 9700 [Xiao 1989, Xiao 1988]
Substrates and products in Pseudogymnoascus pannorum: 1f-fructofuranosyl nystose + H2O -> disaccharides + trisaccharides [Xiao 1989]; inulin + H2O -> oligofructosides (product: inulotriose + inulotetraose + inulopentaose) [Xiao 1989]; no activity with melizitose [Xiao 1989]; no activity with levan [Xiao 1989]; no activity with sucrose [Xiao 1989]; no activity with raffinose [Xiao 1989]; inulin + H2O -> oligofructosides (product: inulooligosaccharides, DP = 2-7) [Xiao 1988]
Specific activity in Pseudogymnoascus pannorum: 106.2 µmol/min/mg [Xiao 1989]
Post-translational modification in Pseudogymnoascus pannorum: glycoprotein [Xiao 1989]
Subunits in Pseudogymnoascus pannorum: monomer (1 * 56000, SDS-PAGE) [Xiao 1989]
Molecular weight in Pseudogymnoascus pannorum: 56000 Da (gel filtration) [Xiao 1989]
pH optimum in Pseudogymnoascus pannorum: 6-7 [Xiao 1989]
pH stability in Pseudogymnoascus pannorum: 4.5-8.5 (30°C, 24 h, stable) [Xiao 1989]
Thermal stability in Pseudogymnoascus pannorum: 45 °C (10 min, stable) [Xiao 1989]

Protein in Streptomyces griseus: studied in [El-Shouny 2004]
Metals and ions in Streptomyces griseus: Ca2+ (5.3 mM, no inhibition) [El-Shouny 2004]
Inhibitors (-) in Streptomyces griseus: Cu2+ (5.3 mM, strong inhibition) [El-Shouny 2004]; Fe2+ (5.3 mM, strong inhibition) [El-Shouny 2004]; Mg2+ (5.3 mM, strong inhibition) [El-Shouny 2004]; Mn2+ (5.3 mM, strong inhibition) [El-Shouny 2004]; Zn2+ (5.3 mM, strong inhibition) [El-Shouny 2004]
Molecular weight in Streptomyces griseus: 104000 Da (SDS-PAGE) [El-Shouny 2004]
pH optimum in Streptomyces griseus: 7 [El-Shouny 2004]
Temperature optimum in Streptomyces griseus: 40 °C [El-Shouny 2004]
Thermal stability in Streptomyces griseus: 40 °C (90 min) [El-Shouny 2004]; 60 °C (90 min, immobilized on DEAE cellulose with 6% glutaraldehyde, 77.7% residual activity) [El-Shouny 2004]
Purification in Streptomyces griseus: ammonium sulfate precipitation, gel filtration on Sephadex G-100 [El-Shouny 2004]

Protein in Penicillium citrinum: studied in [Rawat 2015]
Natural substrates and products in Penicillium citrinum: the strain produces a mixture of endo- and exo-inulinases liberating oligosaccharides (1-kestose and 1-nystose) along with fructose [Rawat 2015]
Substrates and products in Penicillium citrinum: inulin rich substrates used are from chicory, asparagus roots, dahlia tubers, and dandelion roots [Rawat 2015]
Function in Penicillium citrinum: screening of diverse fungal strains for exo- and endoinulinase and sucrase activities on different substrate sources, overview. Penicillium citrinum strain MTCC 1256 has endo- and exoinulinase activities [Rawat 2015]
Localisation in Penicillium citrinum: extracellular [Rawat 2015]; intracellular [Rawat 2015]
pH optimum in Penicillium citrinum: 6 [Rawat 2015]
Temperature optimum in Penicillium citrinum: 55 °C [Rawat 2015]
Thermal stability in Penicillium citrinum: 55 °C (40 min, stable) [Rawat 2015]
Names used in Penicillium citrinum: 2,1-beta-D-fructanfructanohydrolase [Rawat 2015]; endoinulinase [Rawat 2015]

Protein in Aspergillus sp.: studied in [Beck 1986, Azhari 1989]
Substrates and products in Aspergillus sp.: inulin + H2O -> oligofructosides (product: fructose oligomers of various length) [Azhari 1989]; the enzyme also exhibits invertase activity [Azhari 1989]
Metals and ions in Aspergillus sp.: Fe3+ (25 mM, 20fold activation) [Azhari 1989]
Inhibitors (-) in Aspergillus sp.: EDTA (0.1 M, 80% loss of activity) [Azhari 1989]; Mg2+ [Azhari 1989]; Mn2+ [Azhari 1989]
KM in Aspergillus sp.: 570 mM for inulin [Azhari 1989]
Molecular weight in Aspergillus sp.: 53000 Da (gel filtration) [Azhari 1989]
Organism in Aspergillus sp.: 3 endoinulinases [Beck 1986]

Protein in Penicillium sp. NFCCI 2768: studied in [Rawat 2015]
Natural substrates and products in Penicillium sp. NFCCI 2768: the strain produces a mixture of endo- and exo-inulinases liberating oligosaccharides (1-kestose and 1-nystose) along with fructose [Rawat 2015]
Function in Penicillium sp. NFCCI 2768: screening of diverse fungal strains for exo- and endoinulinase and sucrase activities on different substrate sources, overview. Penicillium sp. strain NFCCI 2768 has endo- and exoinulinase activities [Rawat 2015]
Localisation in Penicillium sp. NFCCI 2768: extracellular [Rawat 2015]; intracellular [Rawat 2015]
pH optimum in Penicillium sp. NFCCI 2768: 5 [Rawat 2015]
Temperature optimum in Penicillium sp. NFCCI 2768: 55 °C [Rawat 2015]
Thermal stability in Penicillium sp. NFCCI 2768: 55 °C (30 min, stable) [Rawat 2015]
Names used in Penicillium sp. NFCCI 2768: 2,1-beta-D-fructanfructanohydrolase [Rawat 2015]; endoinulinase [Rawat 2015]

Protein in Talaromyces rugulosus: studied in [Rawat 2015]
Natural substrates and products in Talaromyces rugulosus: the strain produces a mixture of endo- and exo-inulinases liberating oligosaccharides (1-kestose and 1-nystose) along with fructose [Rawat 2015]
Function in Talaromyces rugulosus: screening of diverse fungal strains for exo- and endoinulinase and sucrase activities on different substrate sources, overview. Penicillium rugulosum strain MTCC 3487 has endo- and exoinulinase activities [Rawat 2015]
Localisation in Talaromyces rugulosus: extracellular [Rawat 2015]; intracellular [Rawat 2015]
pH optimum in Talaromyces rugulosus: 6 [Rawat 2015]
Temperature optimum in Talaromyces rugulosus: 50 °C [Rawat 2015]
Thermal stability in Talaromyces rugulosus: 65 °C (120 min, stable up to) [Rawat 2015]
Names used in Talaromyces rugulosus: 2,1-beta-D-fructanfructanohydrolase [Rawat 2015]; endoinulinase [Rawat 2015]

Protein in Aspergillus udagawae: A0A0K8L0R3 [Chikkerur 2018]
Natural substrates and products in Aspergillus udagawae: endo-inulinase hydrolyzes inulin to short chain fructooligosaccharides (FOS) [Chikkerur 2018]
Substrates and products in Aspergillus udagawae: kestopentaose + H2O -> ? [Chikkerur 2018]
Function in Aspergillus udagawae: evolution (the enzyme belongs to the glycoside hydrolase family 32, GH32) [Chikkerur 2018]; in silico evaluation and identification of fungi capable of producing endo-inulinase enzyme, overview. The enzyme endo-inulinase hydrolyzes inulin to short chain fructooligosaccharides (FOS). Molecular docking, and molecular dynamic simulation analyses, structure homology modeling. Docking with kestopentaose substrate. Catalytic residue is Glu34 [Chikkerur 2018]
Subunits in Aspergillus udagawae: three-dimensional enzyme structure modeling [Chikkerur 2018]
Application in Aspergillus udagawae: food industry (the enzyme endo-inulinase hydrolyzes inulin to short chain fructooligosaccharides (FOS) that are potential prebiotics with many health promoting benefits. Production of FOS by endo-inulinase is a single step process that yields high quality FOS and excludes any further purification steps) [Chikkerur 2018]; nutrition (the enzyme endo-inulinase hydrolyzes inulin to short chain fructooligosaccharides (FOS) that are potential prebiotics with many health promoting benefits. Production of FOS by endo-inulinase is a single step process that yields high quality FOS and excludes any further purification steps) [Chikkerur 2018]
Names used in Aspergillus udagawae: AUD_0597 [Chikkerur 2018]; endo-inulinase [Chikkerur 2018]

Protein in Talaromyces pinophilus: A0A478EAL1 (i.e. Penicillium sp. strain TN-88) [Chikkerur 2018]
Natural substrates and products in Talaromyces pinophilus: endo-inulinase hydrolyzes inulin to short chain fructooligosaccharides (FOS) [Chikkerur 2018]
Function in Talaromyces pinophilus: evolution (the enzyme belongs to the glycoside hydrolase family 32, GH32) [Chikkerur 2018]; in silico evaluation and identification of fungi capable of producing endo-inulinase enzyme, overview. The enzyme endo-inulinase hydrolyzes inulin to short chain fructooligosaccharides (FOS). Molecular docking, and molecular dynamic simulation analyses, structure homology modeling [Chikkerur 2018]
Localisation in Talaromyces pinophilus: extracellular [Chikkerur 2018]
Subunits in Talaromyces pinophilus: three-dimensional enzyme structure modeling [Chikkerur 2018]
Application in Talaromyces pinophilus: food industry (the enzyme endo-inulinase hydrolyzes inulin to short chain fructooligosaccharides (FOS) that are potential prebiotics with many health promoting benefits. Production of FOS by endo-inulinase is a single step process that yields high quality FOS and excludes any further purification steps) [Chikkerur 2018]; nutrition (the enzyme endo-inulinase hydrolyzes inulin to short chain fructooligosaccharides (FOS) that are potential prebiotics with many health promoting benefits. Production of FOS by endo-inulinase is a single step process that yields high quality FOS and excludes any further purification steps) [Chikkerur 2018]
Names used in Talaromyces pinophilus: inulinase [Chikkerur 2018]; TCE0_044r16122 (locus name) [Chikkerur 2018]

Protein in Talaromyces stipitatus: TSTA_051680 (B8MJN2) (i.e. Penicillium stipitatum) [Chikkerur 2018]
Natural substrates and products in Talaromyces stipitatus: endo-inulinase hydrolyzes inulin to short chain fructooligosaccharides (FOS) [Chikkerur 2018]
Substrates and products in Talaromyces stipitatus: kestopentaose + H2O -> ? [Chikkerur 2018]
Function in Talaromyces stipitatus: evolution (the enzyme belongs to the glycoside hydrolase family 32, GH32) [Chikkerur 2018]; in silico evaluation and identification of fungi capable of producing endo-inulinase enzyme, overview. The enzyme endo-inulinase hydrolyzes inulin to short chain fructooligosaccharides (FOS). Molecular docking, and molecular dynamic simulation analyses, structure homology modeling. Docking with kestopentaose substrate [Chikkerur 2018]
Subunits in Talaromyces stipitatus: three-dimensional enzyme structure modeling [Chikkerur 2018]
Application in Talaromyces stipitatus: food industry (the enzyme endo-inulinase hydrolyzes inulin to short chain fructooligosaccharides (FOS) that are potential prebiotics with many health promoting benefits. Production of FOS by endo-inulinase is a single step process that yields high quality FOS and excludes any further purification steps) [Chikkerur 2018]; nutrition (the enzyme endo-inulinase hydrolyzes inulin to short chain fructooligosaccharides (FOS) that are potential prebiotics with many health promoting benefits. Production of FOS by endo-inulinase is a single step process that yields high quality FOS and excludes any further purification steps) [Chikkerur 2018]
Names used in Talaromyces stipitatus: endo-inulinase [Chikkerur 2018]; TSTA_051680 [Chikkerur 2018]

Protein in Aspergillus calidoustus / Aspergillus lentulus / Botrytis cinerea / Macrophomina phaseolina / Oidiodendron maius / Penicillium brasilianum / Penicillium nordicum / Pseudogymnoascus sp. / Pyrenochaeta sp. / Stachybotrys chartarum / Talaromyces islandicus: studied in [Chikkerur 2018]
Natural substrates and products in Aspergillus calidoustus / Aspergillus lentulus / Botrytis cinerea / Macrophomina phaseolina / Oidiodendron maius / Penicillium brasilianum / Penicillium nordicum / Pseudogymnoascus sp. / Pyrenochaeta sp. / Stachybotrys chartarum / Talaromyces islandicus: endo-inulinase hydrolyzes inulin to short chain fructooligosaccharides (FOS) [Chikkerur 2018]
Substrates and products in Aspergillus calidoustus / Aspergillus lentulus / Botrytis cinerea / Macrophomina phaseolina / Oidiodendron maius / Penicillium brasilianum / Penicillium nordicum / Pseudogymnoascus sp. / Pyrenochaeta sp. / Stachybotrys chartarum / Talaromyces islandicus: kestopentaose + H2O -> ? [Chikkerur 2018]
Function in Aspergillus calidoustus / Aspergillus lentulus / Botrytis cinerea / Macrophomina phaseolina / Oidiodendron maius / Penicillium brasilianum / Penicillium nordicum / Pseudogymnoascus sp. / Pyrenochaeta sp. / Stachybotrys chartarum / Talaromyces islandicus: evolution (the enzyme belongs to the glycoside hydrolase family 32, GH32) [Chikkerur 2018]; in silico evaluation and identification of fungi capable of producing endo-inulinase enzyme, overview. The enzyme endo-inulinase hydrolyzes inulin to short chain fructooligosaccharides (FOS). Molecular docking, and molecular dynamic simulation analyses, structure homology modeling. Docking with kestopentaose substrate [Chikkerur 2018]
Subunits in Aspergillus calidoustus / Aspergillus lentulus / Botrytis cinerea / Macrophomina phaseolina / Oidiodendron maius / Penicillium brasilianum / Penicillium nordicum / Pseudogymnoascus sp. / Pyrenochaeta sp. / Stachybotrys chartarum / Talaromyces islandicus: three-dimensional enzyme structure modeling [Chikkerur 2018]
Application in Aspergillus calidoustus / Aspergillus lentulus / Botrytis cinerea / Macrophomina phaseolina / Oidiodendron maius / Penicillium brasilianum / Penicillium nordicum / Pseudogymnoascus sp. / Pyrenochaeta sp. / Stachybotrys chartarum / Talaromyces islandicus: food industry (the enzyme endo-inulinase hydrolyzes inulin to short chain fructooligosaccharides (FOS) that are potential prebiotics with many health promoting benefits. Production of FOS by endo-inulinase is a single step process that yields high quality FOS and excludes any further purification steps) [Chikkerur 2018]; nutrition (the enzyme endo-inulinase hydrolyzes inulin to short chain fructooligosaccharides (FOS) that are potential prebiotics with many health promoting benefits. Production of FOS by endo-inulinase is a single step process that yields high quality FOS and excludes any further purification steps) [Chikkerur 2018]
Names used in Aspergillus calidoustus / Aspergillus lentulus / Botrytis cinerea / Macrophomina phaseolina / Oidiodendron maius / Penicillium brasilianum / Penicillium nordicum / Pseudogymnoascus sp. / Pyrenochaeta sp. / Stachybotrys chartarum / Talaromyces islandicus: endo-inulinase [Chikkerur 2018]

Protein in Pseudogymnoascus pannorum AHU 9700: AHU 9700 [Xiao 1989, Xiao 1988]
Substrates and products in Pseudogymnoascus pannorum AHU 9700: inulin + H2O -> oligofructosides (product: inulotriose + inulotetraose + inulopentaose) [Xiao 1989]; no activity with melizitose [Xiao 1989]; no activity with levan [Xiao 1989]; no activity with sucrose [Xiao 1989]; no activity with raffinose [Xiao 1989]; inulin + H2O -> oligofructosides (product: inulooligosaccharides, DP = 2-7) [Xiao 1988]

Protein in Penicillium sp. TN-88: TN-88 [Nakamura 1997]; studied in [Chi 2009]
Substrates and products in Penicillium sp. TN-88: inulin + H2O -> oligofructosides (product: inulotriose and inulotetraose are liberated as the main products after 24 h, prolonged reaction yields inulotriose as the main product) [Nakamura 1997]; no activity with levan [Nakamura 1997]; no activity with sucrose [Nakamura 1997]; no activity with raffinose [Nakamura 1997]; inulin + H2O -> ? [Chi 2009]

Protein in Aspergillus ficuum JNSP5-06: JNSP5-06 [Jing 2003]; studied in [Chen 2009, Chen 2012]
Natural substrates and products in Aspergillus ficuum JNSP5-06: inulin + H2O -> inulotriose + inulotetraose + inulopentaose [Jing 2003]
Substrates and products in Aspergillus ficuum JNSP5-06: inulin + H2O -> inulooligofructose [Jing 2003]; sucrose + H2O -> D-fructose + D-glucose [Jing 2003]; inulin + H2O -> ? [Chen 2009]; inulin + H2O -> ? (product: major products of hydrolysis are fructo-oligosaccharides with degree of polymerization from 3 to 4) [Chen 2012]

Protein in Yarrowia lipolytica: OUC2 [Gao 2007]
Substrates and products in Yarrowia lipolytica: inulin + H2O -> oligosaccharides (only oligosaccharides, but no monosaccharides and disaccharides are detected) [Gao 2007]
pH optimum in Yarrowia lipolytica: 5 [Gao 2007]
pH range in Yarrowia lipolytica: 4-7 (pH 4.0: about 75% of maximal activity, pH 7.0: about 60% of maximal activity) [Gao 2007]
Temperature optimum in Yarrowia lipolytica: 60 °C [Gao 2007]
Temperature range in Yarrowia lipolytica: 45-65 °C (45°C: about 45% of maximal activity, 65°C: about 65% of maximal activity) [Gao 2007]

Protein in Aspergillus tritici: studied in [Singh 2016]
Source tissue in Aspergillus tritici: mycelium (response surface methodology is used for optimization of endoinulinase production at shake-flask level from Aspergillus tritici strain BGPUP6 on raw inulin extracted from root tubers of Asparagus officinalis as carbon source with 0.001% FeSO4, 0.05% MgSO4, and 0.02% KCl. The optimal combination of other media ingredients is 3% raw inulin, 0.5% peptone, 0.5% (NH4)H2PO4, at pH 5.5 and 37°C. Maximum endoinulinase production of 25.01 IU/ml and biomass yield of 0.514 g/dry weight/50 ml are obtained after 8 days of cultivation on agitation. Method optimization and validation, detailed overview) [Singh 2016]
pH optimum in Aspergillus tritici: 5 [Singh 2016]
Temperature optimum in Aspergillus tritici: 50 °C [Singh 2016]
Application in Aspergillus tritici: synthesis (endoinulinase is an inulolytic enzyme which is used for the production of fructooligosaccharides from inulin) [Singh 2016]
Names used in Aspergillus tritici: endoinulinase [Singh 2016]

References:
[Xiao 1989] Xiao, R.; Tanida, M.; Takao, S. Purification and some properties of endoinulinase from Chrysosporium pannorum (1989), J. Ferment. Bioeng., 67, 244-248.
[Nakamura 1997] Nakamura, T.; Shitara, A.; Matsulda, S.; Matsuo, T.; Suiko, M.; Ohta, K. Production, purification and properties of an endoinulinase of Penicillium sp. TN-88 that liberates inulotriose (1997), J. Ferment. Bioeng., 84, 313-318.
[Beck 1986] Beck, R.H.F.; Praznik, W. Determination of inulinase isoenzymes on polyacrylamide gels by activity staining (1986), J. Chromatogr., 369, 240-243.
[Azhari 1989] Azhari, R.; Szlak, A.M.; Ilan, E.; Sideman, S.; Lotan, N. Purification and characterization of endo- and exo-inulinase (1989), Biotechnol. Appl. Biochem., 11, 105-117.
[Xiao 1988] Xiao, R.; Tanida, M.; Takao, S. Inulinase from Chrysosporium pannorum (1988), J. Ferment. Technol., 66, 553-558.
[Jing 2003] Jing, W.; Zhengyu, J.; Bo, J.; Xueming, X. Separation and identification of exo- and endoinulinase from Aspergillus ficuum (2003), Curr. Microbiol., 47, 109-112.
[Cho 2002] Cho, Y.J.; Yun, J.W. Purification and characterization of an endoinulinase from Xanthomonas oryzae No.5 (2002), Process Biochem., 37, 1325-1331.
[El-Shouny 2004] El-Shouny, W.A.; El-Banna, T.E.; Mohamed, A.B.; El-Said, A.F. Purification and characterization of an exoinulinase from Streptomyces griseus (2004), New Egypt. J. Microbiol., 9, 318-335.
[Gao 2007] Gao, L.; Chi, Z.; Sheng, J.; Wang, L.; Li, J.; Gong, F. Inulinase-producing marine yeasts: evaluation of their diversity and inulin hydrolysis by their crude enzymes (2007), Microb. Ecol., 54, 722-729.
[Gao 2008] Gao, W.; Bao, Y.; Liu, Y.; Zhang, X.; Wang, J.; An, L. Characterization of thermo-stable endoinulinase from a new strain Bacillus smithii T7 (2008), Appl. Biochem. Biotechnol., 157, 498-506.
[Chi 2009] Chi, Z.; Chi, Z.; Zhang, T.; Liu, G.; Yue, L. Inulinase-expressing microorganisms and applications of inulinases (2009), Appl. Microbiol. Biotechnol., 82, 211-220.
[Chen 2009] Chen, H.; Chen, X.; Li, Y.; Wang, J.; Jin, Z.; Xu, X.; Zhao, J.; Chen, T.; Xie, Z. Purification and characterisation of exo- and endo-inulinase from Aspergillus ficuum JNSP5-06 (2009), Food Chem., 115, 1206-1212.
[Chen 2012] Chen, X.; Xu, X.; Jin, Z.; Chen, H. Expression of an endoinulinase from Aspergillus ficuum JNSP5-06 in Escherichia coli and its characterization (2012), Carbohydr. Polym., 88, 748-753.
[Rawat 2015] Rawat, H.; Ganaie, M.; Kango, N. Production of inulinase, fructosyltransferase and sucrase from fungi on low-value inulin-rich substrates and their use in generation of fructose and fructo-oligosaccharides (2015), Antonie Van Leeuwenhoek, 107, 799-811 .
[Jiang 2019] Jiang, X.; Zhu, Y.; Zhang, W.; Guang, C.; Zhang, T.; Mu, W. Efficient production of inulooligosaccharides from inulin by endoinulinase from Aspergillus arachidicola (2019), Carbohydr. Polym., 208, 70-76 .
[Singh 2016] Singh, R.S.; Singh, R.P.; Kennedy, J.F. Endoinulinase production by a new endoinulinase producer Aspergillus tritici BGPUP6 using a low cost substrate (2016), Int. J. Biol. Macromol., 92, 1113-1122 .
[Yang 2016] Yang, J.; Zhang, J.; Mao, L.; You, X.; Chen, G. Genetic modification and optimization of endo-inulinase for the enzymatic production of oligofructose from inulin (2016), J. Mol. Catal. B, 134, 225-232 .
[Chikkerur 2018] Chikkerur, J.; Samanta, A.K.; Dhali, A.; Kolte, A.P.; Roy, S.; Maria, P. In silico evaluation and identification of fungi capable of producing endo-inulinase enzyme (2018), PLoS ONE, 13, e0200607 .